Regulated operon: ygaO
Organism: Bacillus subtilis 168
Source: DBTBS 4.1

Genes
Genes Synonyms Direction Genome position Function COG ID
ygaO
- 966196..966669

 

Operon evidence: Genome analysis; upstream and downstream genes are on the opposite strands
Reference:

Promoters

Binding factor Regulation Location Absolute position Binding seq.(cis-element) Experimental evidence
Spo0A ND ND ND ND Molle V, et al. (2003): GS CH

Terminator

Terminator sequence Absolute position Position from stop codon Free energy [kcal/mol] Downstream of
AACGAAAAAAACTCCGGCGCGCTGTAATCGGCCGGAGTTTTTTCTTACCAGC
           >>>>>>>>>>       <<<<<<<<<
966186..966211
-15..10
-15.4
ygaO
